chemokine signaling pathway (hsa04062) as outlined in the KEGG database
Wonder symphony: epigenetics and the enchantment of the arts. Marta Gallazzi, et al. Environ Epigenet. 2024;10(1). PMC10944288, F1

chemokine signaling pathway (hsa04062) as outlined in the KEGG database. For each gene reported in the pathway, the possible regulatory role of each miRNA highlighted in [66] and [67] is reported. The color of the gene frames is indicative of the number of miRNAs that are predicted to target each gene

Possible Homo sapiens genes, matched automatically to the figure's text: BAD, DOCK2, TAM, PROC
